Reaction: NADH + 2 H(+) + 4-hydroxyphenylacetate = (4-hydroxyphenyl)acetaldehyde + NAD(+) + H2O
Mass and charge balanced.

The same reaction in each source database:
- BiGG: 2 H+ + Nicotinamide adenine dinucleotide - reduced + 4-Hydroxyphenylacetate = H2O H2O + Nicotinamide adenine dinucleotide + 4-Hydroxyphenylacetaldehyde
- BiGG: 2 H+ + Nicotinamide adenine dinucleotide - reduced + 4 Hydroxyphenylacetic acid C8H8O3 = H2O H2O + Nicotinamide adenine dinucleotide + 4-Hydroxyphenylacetaldehyde
- KEGG: 4-Hydroxyphenylacetaldehyde + NAD+ + H2O <=> 4-Hydroxyphenylacetate + NADH + H+
- MetaCyc: (4-hydroxyphenyl)acetaldehyde + NAD+ + H2O => 2 H+ + NADH + (4-hydroxyphenyl)acetate
- Rhea: (4-hydroxyphenyl)acetaldehyde + NAD(+) + H2O = 4-hydroxyphenylacetate + NADH + 2 H(+)
- ModelSEED: H2O + NAD + 4-Hydroxyphenylacetaldehyde = NADH + 2 H+ + 4-Hydroxyphenylacetate
- VMH: Water + Nicotinamide adenine dinucleotide + (4-hydroxyphenyl)acetaldehyde => 2 h + Nicotinamide adenine dinucleotide - reduced + 4-hydroxyphenylacetate

Names: Aldehyde dehydrogenase 4 hydroxyphenylacetaldehyde NAD; aldehyde dehydrogenase 4 hydroxyphenylacetaldehyde NAD; 4-hydroxyphenylacetaldehyde:NAD+ oxidoreductase; 4-Hydroxyphenylacetaldehyde:NAD+ oxidoreductase; 4-HPAL dehydrogenase; 4-hydroxyphenylacetaldehyde dehydrogenase; R02695; aryl-aldehyde dehydrogenase; phenylacetaldehyde dehydrogenase; aldehyde dehydrogenase [NAD(P)(+)]
EC numbers: 1.2.1.29 (aryl-aldehyde dehydrogenase); 1.2.1.39 (phenylacetaldehyde dehydrogenase); 1.2.1.5 (aldehyde dehydrogenase [NAD(P)(+)]); 1.2.1.53 (4-hydroxyphenylacetaldehyde dehydrogenase)
Source identifiers: BiGG 4HALDD, BiGG 4HALDD_1, KEGG R02695, MetaCyc 1.2.1.53-RXN, Rhea 17273, ModelSEED rxn01943, VMH HMR_6790
MetaNetX MNXR154007
